Relations of Homo sapiens ZDHHC2 in Comparative Toxicogenomics Database, through Pathway Commons
Pathway Commons computed the links between genes from records about chemicals. Many just mean that two genes share a chemical or a treatment in the cited papers.

ZDHHC2 has its expression controlled by NOG [PMID 27188386].
ZDHHC2 is affected by 17beta-hydroxy-17-methylestra-4,9,11-trien-3-one [PMID 17010196]; Arsenic Trioxide [PMID 20458559]; CGP 52608 [PMID 28238834]; N(alpha)-methyl-L-tryptophan [PMID 31054353]; aristolochic acid A [PMID 33212167]; bisphenol A [PMID 29275510, 29458080, 31601247, 37105096]; cisplatin [PMID 27392435]; cobalt dichloride [PMID 19320972]; cyclosporin A [PMID 20106945]; dicrotophos [PMID 28302478]; dorsomorphin [PMID 27188386]; doxorubicin [PMID 29803840]; ethyl methanesulfonate [PMID 23649840]; formaldehyde [PMID 23649840]; fulvestrant [PMID 31601247]; hydroquinone O-beta-D-glucopyranoside [PMID 17103032]; lead(0) [PMID 28903495]; methyl methanesulfonate [PMID 23649840]; methylmercury chloride [PMID 28001369]; nickel atom [PMID 25583101]; p-chloromercuribenzoic acid [PMID 26272509, 27188386]; potassium chromate [PMID 22714537]; quercetin [PMID 21632981]; sodium arsenite [PMID 34032870]; sunitinib [PMID 31533062].
ZDHHC2 is affected by trichostatin A [PMID 24935251, 26272509, 27188386]; triclosan [PMID 30510588]; valproic acid [PMID 15901671, 19101580, 23179753, 27188386].
ZDHHC2 is in a complex with RORA.